MNXR196867: cyanidin 3,7-diglucoside acyltransferase

Reaction: D-glucose + cyanidin 3-O-glucoside-7-O-(6-O-(p-hydroxybenzoyl)-glucoside) = cyanidin 3,7-di-O-beta-D-glucoside + 1-O-(4-hydroxybenzoyl)-beta-D-glucose
Mass and charge balanced.
Compounds:
- D-glucose (MNXM1364061; chebi:4167), C6H12O6, charge 0, SMILES OC[C@H]1OC(O)[C@H](O)[C@@H](O)[C@@H]1O
- cyanidin 3-O-glucoside-7-O-(6-O-(p-hydroxybenzoyl)-glucoside) (MNXM1368230; metacycM:CPD-16602), C34H34O18, charge 0, SMILES O=C(OC[C@H]1O[C@@H](OC2=CC([O-])=C3C=C(O[C@@H]4O[C@H](CO)[C@@H](O)[C@H](O)[C@H]4O)C(C4=CC=C(O)C(O)=C4)=[O+]C3=C2)[C@H](O)[C@@H](O)[C@@H]1O)C1=CC=C(O)C=C1
- cyanidin 3,7-di-O-beta-D-glucoside (MNXM1370764; chebi:71513), C27H30O16, charge 0, SMILES [O-]C1=CC(O[C@@H]2O[C@H](CO)[C@@H](O)[C@H](O)[C@H]2O)=CC2=[O+]C(C3=CC(O)=C(O)C=C3)=C(O[C@@H]3O[C@H](CO)[C@@H](O)[C@H](O)[C@H]3O)C=C12
- 1-O-(4-hydroxybenzoyl)-beta-D-glucose (MNXM146047; chebi:145301), C13H16O8, charge 0, SMILES O=C(O[C@@H]1O[C@H](CO)[C@@H](O)[C@H](O)[C@H]1O)C1=CC=C(O)C=C1
EC numbers: 2.3.1

The same reaction in each source database:
- MetaCyc RXN-15372 (cyanidin 3,7-diglucoside acyltransferase): cyanidin 3,7-di-O-beta-D-glucoside + 1-O-4-hydroxybenzoyl-beta-D-glucose => cyanidin 3-O-glucoside-7-O-(6-O-(p-hydroxybenzoyl)-glucoside) + D-glucopyranose
